CPD-18076 (cpd36987) in ModelSEED biochemistry

formula C168H278N2O77P2, charge -2; SMILES CC(=O)N[C@H]1[C@H](O[C@H]2[C@H](O)[C@@H](NC(C)=O)[C@@H](OP(=O)([O-])OP(=O)([O-])OCCC(C)CC/C=C(/C)CC/C=C(/C)CC/C=C(/C)CC/C=C(/C)CC/C=C(/C)CC/C=C(/C)CC/C=C(/C)CC/C=C(/C)CC/C=C(/C)CC/C=C(/C)CC/C=C(/C)CC/C=C(/C)CC/C=C(\C)CC/C=C(\C)CCC=C(C)C)O[C@@H]2CO)O[C@H](CO)[C@@H](O[C@@H]2O[C@H](CO[C@H]3O[C@H](CO[C@H]4O[C@H](CO)[C@@H](O)[C@H](O)[C@@H]4O[C@H]4O[C@H](CO)[C@@H](O)[C@H](O)[C@@H]4O)[C@@H](O)[C@H](O[C@H]4O[C@H](CO)[C@@H](O)[C@H](O)[C@@H]4O[C@H]4O[C@H](CO)[C@@H](O)[C@H](O)[C@@H]4O)[C@@H]3O)[C@@H](O)[C@H](O[C@H]3O[C@H](CO)[C@@H](O)[C@H](O)[C@@H]3O[C@H]3O[C@H](CO)[C@@H](O)[C@H](O)[C@@H]3O[C@H]3O[C@H](CO)[C@@H](O)[C@H](O[C@H]4O[C@H](CO)[C@@H](O)[C@H](O[C@H]5O[C@H](CO)[C@@H](O)[C@H](O)[C@H]5O[C@H]5O[C@H](CO)[C@@H](O)[C@H](O)[C@H]5O)[C@H]4O)[C@@H]3O)[C@@H]2O)[C@@H]1O; InChIKey VOBIUONKNAOEKQ-PAJMUHFPSA-L

Synonyms: a (glucosyl)3(mannosyl)9-(N-acetylglucosaminyl)2-diphosphodolichol

MetaCyc CPD-18076

Formed in:
- CPD-166 + CPD-5170 <=> H+ + DOLICHOLP + CPD-18076 (rxn42839, EC 2.4.1.256)
Consumed in:
- H2O + CPD-18076 <=> 2 H+ + Oligosaccharide phosphate + DOLICHOLP (rxn41670, EC 3.6.1.44)
- Protein-L-Asparagine + CPD-18076 <=> H+ + Dolichyl diphosphate + CPD-18077 (rxn47995)
- Protein-L-Asparagine [inside] + CPD-18076 [inside] <=> H+ [inside] + Dolichyl diphosphate [outside] + CPD-18077 [inside] (rxn59360)